Reaction: L-leucine + L-asparagine + L-aspartate = Leucyl-Asparaginyl-Aspartate + 2 H2O
Mass and charge balanced.
Compounds:
- L-leucine (MNXM1106761; chebi:57427), C6H13NO2, charge 0, SMILES CC(C)C[C@H]([NH3+])C(=O)[O-]
- L-asparagine (MNXM1107821; chebi:58048), C4H8N2O3, charge 0, SMILES NC(=O)C[C@H]([NH3+])C(=O)[O-]
- L-aspartate (MNXM1364497; chebi:29991), C4H6NO4, charge -1, SMILES [NH3+][C@@H](CC(=O)[O-])C(=O)[O-]
- Leucyl-Asparaginyl-Aspartate (MNXM744764; biggM:leuasnasp), C14H23N4O7, charge -1, SMILES CC(C)C[C@@H](N)C(=O)N[C@@H](CC(N)=O)C(=O)N[C@H](CC(=O)[O-])C(=O)O
- H2O (WATER; mnx:WATER), H2O, charge 0, SMILES [H]O[H]

The same reaction in each source database:
- BiGG: L-Asparagine + L-Aspartate + L-Leucine = 2 H2O H2O + Leucyl-Asparaginyl-Aspartate
- VMH: 2 Water + Leucyl-Asparaginyl-Aspartate => L-aspartate + L-asparagine + L-leucine

Names: Metabolism (Formation/Degradation) of LeuAsnAsp

Source identifiers: BiGG LEUASNASPr, VMH LEUASNASPr
MetaNetX MNXR159160
